Wap (MGI:MGI:98943)
Organism: Mus musculus
Type: Gene Ontology causal activity model

Annotated activities:
- Wap has nutrient reservoir activity; occurs in mammary gland milk [mutant phenotype: PMID 16106354]
Other statements:
- Wap (located in extracellular region (part of mammary gland milk)) [direct assay: PMID 16106354]